Ortholog: bornyl diphosphate synthase
KEGG ortholog K15098
EC: 5.5.1.8

Reactions catalysed
(+)-Bornyl diphosphate <=> Geranyl diphosphate (R02007)

Pathways
Monoterpenoid biosynthesis (map00902)
Metabolic pathways (map01100)
Biosynthesis of secondary metabolites (map01110)

Functional classification
Enzymes > 5. Isomerases > 5.5  Intramolecular lyases > 5.5.1  Intramolecular lyases (only sub-subclass identified to date) > 5.5.1.8  (+)-bornyl diphosphate synthase

Cross-references
GO: 0047926

References
Whittington DA et al. Bornyl diphosphate synthase: structure and strategy for carbocation manipulation by a terpenoid cyclase. Proc Natl Acad Sci U S A 99:15375-80 (2002) doi:10.1073/pnas.232591099
